Pravastatin
Homo sapiens, Comparative Toxicogenomics Database, MeSH D017035

Pravastatin results in decreased activity of protein:
- ABCB11, CYP3A4, SLCO1B1, UGT1A3, UGT2B7 (PMID 39023798)
- HMGCR (PMID 29969672)

Pravastatin results in increased activity of protein:
- ABCG2 (PMID 27475308)
- CAT (PMID 17479860)
- LDLR (PMID 8593127)
- PRKAA1 (PMID 33073877)

Pravastatin results in increased phosphorylation of protein:
- MDM2, MTOR (PMID 15625077)
- SIRT1 (PMID 33073877)

Pravastatin results in decreased expression of protein:
- EDN1 (PMID 12105140)
- SELP (PMID 11189483)

Pravastatin results in increased expression of protein:
- LMNA (PMID 20884875)
- NNMT (PMID 33073877)

Pravastatin results in decreased expression of:
- ABCA1 (PMID 19461118)

Pravastatin results in increased expression of:
- APP (PMID 19461118)

Pravastatin affects the farnesylation of protein:
- DNAJA1 (PMID 20884875)

Pravastatin affects the activity of protein:
- FDFT1 (PMID 8517861)

Pravastatin affects the expression of mRNA:
- HMGCR (PMID 8517861)

Pravastatin affects the expression of:
- MAPT (PMID 19461118)

Interactions in context:
- ABCB1 protein results in increased transport of Pravastatin (PMID 15616150)
- ABCB1 protein results in increased transport of Pravastatin analog (PMID 15616150)
- ABCB11 protein affects the import of Pravastatin (PMID 15901796)
- Pravastatin inhibits the reaction [ABCB11 protein affects the import of Taurocholic Acid] (PMID 15901796)
- ABCC2 protein affects the export of Pravastatin (PMID 15901800)
- ABCC2 protein binds to and results in increased uptake of Pravastatin analog (PMID 23562342)
- Pravastatin analog inhibits the reaction [ABCC2 protein binds to and results in increased uptake of 5(6)-carboxy-2',7'-dichlorofluorescein] (PMID 23562342)
- ABCC4 protein results in increased transport of Pravastatin (PMID 17939016)
- ABCG2 protein affects the export of Pravastatin (PMID 15901800)
- Pravastatin inhibits the reaction [lopinavir-ritonavir drug combination results in increased secretion of CCL2 protein] (PMID 20884875)
- Pravastatin inhibits the reaction [Ritonavir results in increased secretion of CCL2 protein] (PMID 20884875)
- Pravastatin inhibits the reaction [Benzo(a)pyrene results in decreased degradation of CDKN1A protein] (PMID 15625077)
- Pravastatin inhibits the reaction [Fluorouracil results in decreased degradation of CDKN1A protein] (PMID 15625077)
- Pravastatin inhibits the reaction [lopinavir-ritonavir drug combination results in increased secretion of CXCL8 protein] (PMID 20884875)
- Pravastatin inhibits the reaction [Ritonavir results in increased secretion of CXCL8 protein] (PMID 20884875)
- Pravastatin inhibits the reaction [lopinavir-ritonavir drug combination results in increased activity of GLB1 protein] (PMID 20884875)
- Pravastatin inhibits the reaction [Ritonavir results in increased activity of GLB1 protein] (PMID 20884875)
- HMGCR gene SNP results in decreased susceptibility to Pravastatin (PMID 15199031)
- Pravastatin inhibits the reaction [lopinavir-ritonavir drug combination results in increased secretion of IL6 protein] (PMID 20884875)
- Pravastatin inhibits the reaction [Ritonavir results in increased secretion of IL6 protein] (PMID 20884875)
- geranylgeraniol inhibits the reaction [Pravastatin results in increased expression of [ITGA2 protein binds to ITGB1 protein]] (PMID 12500026)
- Mevalonic Acid inhibits the reaction [Pravastatin results in increased expression of [ITGA2 protein binds to ITGB1 protein]] (PMID 12500026)
- Pravastatin results in increased expression of [ITGA2 protein binds to ITGB1 protein] (PMID 12500026)
- [Pravastatin results in increased phosphorylation of MDM2 protein] which results in increased degradation of TP53 protein (PMID 15625077)
- Sirolimus inhibits the reaction [Pravastatin results in increased phosphorylation of MDM2 protein] (PMID 15625077)
- U 0126 inhibits the reaction [Pravastatin results in increased phosphorylation of MDM2 protein] (PMID 15625077)
- MMP3 promoter polymorphism affects the susceptibility to Pravastatin (PMID 8662692)
- Pravastatin inhibits the reaction [[Troglitazone binds to and results in increased activity of PPARG protein] which results in increased abundance of Cholesterol] (PMID 12044893)
- Pravastatin inhibits the reaction [SLCO1B1 protein results in increased uptake of Mesalamine] (PMID 21430235)
- Pravastatin inhibits the reaction [SLCO1B1 protein results in increased uptake of Sulfobromophthalein] (PMID 21430235)
- Rifampin inhibits the reaction [SLCO1B1 protein results in increased uptake of and results in increased susceptibility to Pravastatin] (PMID 23564645)
- SLCO1B1 gene SNP results in decreased transport of Pravastatin (PMID 15970799)
- SLCO1B1 gene SNP results in increased susceptibility to Pravastatin (PMID 15681900)
- SLCO1B1 protein mutant form results in decreased transport of Pravastatin (PMID 19238167)
- SLCO1B1 protein results in increased transport of Pravastatin (PMID 19238167)
- SLCO1B1 protein results in increased uptake of and results in increased susceptibility to Pravastatin (PMID 23564645)
- Pravastatin inhibits the reaction [SLCO1B3 protein results in increased uptake of Mesalamine] (PMID 21430235)
- Pravastatin inhibits the reaction [SLCO1B3 protein results in increased uptake of Sulfobromophthalein] (PMID 21430235)
- Pravastatin inhibits the reaction [SLCO2B1 protein results in increased uptake of Mesalamine] (PMID 21430235)
- Pravastatin inhibits the reaction [SLCO2B1 protein results in increased uptake of Sulfobromophthalein] (PMID 21430235)
- Pravastatin inhibits the reaction [Fluorouracil results in decreased degradation of TP53 protein] (PMID 15625077)
- Pravastatin inhibits the reaction [leptomycin B results in decreased degradation of TP53 protein] (PMID 15625077)
- Pravastatin inhibits the reaction [lopinavir-ritonavir drug combination results in increased expression of TP53 protein] (PMID 20884875)
- Pravastatin inhibits the reaction [Ritonavir results in increased expression of TP53 protein] (PMID 20884875)

Effects on cell and tissue processes:
- Pravastatin results in increased antioxidant activity, in Endothelial Cells (PMID 33073877)
- Pravastatin results in decreased benzoate transport, in Caco-2 Cells (PMID 8140053)
- [Pravastatin results in decreased benzoate transport] which results in decreased transepithelial transport, in Caco-2 Cells (PMID 8140053)
- geranylgeraniol inhibits the reaction [[Pravastatin results in increased positive regulation of cell adhesion mediated by integrin] which results in increased collagen binding involved in cell-matrix adhesion], in Muscle, Smooth, Vascular, Cells, Cultured (PMID 12500026)
- Mevalonic Acid inhibits the reaction [[Pravastatin results in increased positive regulation of cell adhesion mediated by integrin] which results in increased collagen binding involved in cell-matrix adhesion], in Muscle, Smooth, Vascular, Cells, Cultured (PMID 12500026)
- [Pravastatin results in increased positive regulation of cell adhesion mediated by integrin] which results in increased collagen binding involved in cell-matrix adhesion, in Muscle, Smooth, Vascular, Cells, Cultured (PMID 12500026)
- [shuanghuang shengbai affects hydrocarbon metabolic process] which affects the abundance of Pravastatin, in Lung, Cell Line, Tumor, Serum (PMID 36933457)
- Pravastatin inhibits the reaction [Mercuric Chloride results in increased lipid catabolic process], in Erythrocytes (PMID 22771764)
- [Pravastatin results in increased expression of NNMT protein] which results in increased negative regulation of histone H3-K9 methylation, in Endothelial Cells (PMID 33073877)
- Pravastatin results in increased negative regulation of histone H3-K9 methylation, in Endothelial Cells (PMID 33073877)
- Mevalonic Acid inhibits the reaction [Pravastatin results in increased negative regulation of smooth muscle cell chemotaxis], in Muscle, Smooth, Vascular, Cells, Cultured (PMID 12500026)
- Pravastatin results in increased negative regulation of smooth muscle cell chemotaxis, in Muscle, Smooth, Vascular, Cells, Cultured (PMID 12500026)
- geranylgeraniol inhibits the reaction [Pravastatin results in increased positive regulation of cell adhesion mediated by integrin], in Muscle, Smooth, Vascular, Cells, Cultured (PMID 12500026)
- Mevalonic Acid inhibits the reaction [Pravastatin results in increased positive regulation of cell adhesion mediated by integrin], in Muscle, Smooth, Vascular, Cells, Cultured (PMID 12500026)
- Pravastatin results in increased positive regulation of cell adhesion mediated by integrin, in Muscle, Smooth, Vascular, Cells, Cultured (PMID 12500026)
- Pravastatin results in increased positive regulation of cell death, in Liver, Cell Line, Tumor (PMID 25578243)
- Pravastatin results in increased positive regulation of cell death, in Myoblasts, Skeletal, Cell Line, Tumor (PMID 25578243)
- Pravastatin results in increased positive regulation of inflammatory response, in Endothelial Cells (PMID 33073877)
- Pravastatin results in increased positive regulation of nitric oxide biosynthetic process, in Endothelial Cells (PMID 33073877)
- Pravastatin results in increased positive regulation of reactive oxygen species biosynthetic process, in Endothelial Cells (PMID 33073877)
- geranylgeraniol inhibits the reaction [Pravastatin results in increased positive regulation of smooth muscle cell-matrix adhesion], in Muscle, Smooth, Vascular, Cells, Cultured (PMID 12500026)
- Mevalonic Acid inhibits the reaction [Pravastatin results in increased positive regulation of smooth muscle cell-matrix adhesion], in Muscle, Smooth, Vascular, Cells, Cultured (PMID 12500026)
- Pravastatin results in increased positive regulation of smooth muscle cell-matrix adhesion, in Muscle, Smooth, Vascular, Cells, Cultured (PMID 12500026)
- Pravastatin inhibits the reaction [Mercuric Chloride results in increased protein oxidation], in Erythrocytes (PMID 22771764)
- Pravastatin inhibits the reaction [lopinavir-ritonavir drug combination results in increased reactive oxygen species biosynthetic process], in Coronary Vessels, Endothelial Cells (PMID 20884875)
- Pravastatin inhibits the reaction [Ritonavir results in increased reactive oxygen species biosynthetic process], in Coronary Vessels, Endothelial Cells (PMID 20884875)
